Deoxyribose triphosphate (cpd09118) in ModelSEED biochemistry

formula C5H10O13P3, charge -3, mass 371.0; SMILES O=P([O-])(O)OP(=O)([O-])OP(=O)([O-])OC[C@H]1O[C@@H](O)C[C@@H]1O; InChIKey VGYGUKCLUFVVQO-VPENINKCSA-K

KEGG C12347; MetaCyc DEOXYRIBOSE-TRIPHOSPHATE

Formed in:
- dATP + Depurinated DNA <=> Deoxyribose triphosphate + DNA (rxn06519, EC 2.6.99.1)
- dGTP + Depurinated DNA <=> Deoxyribose triphosphate + DNA (rxn07226, EC 2.6.99.1)
- dATP + Depurinated DNA <=> Deoxyribose triphosphate + DNA adenine (rxn11580, EC 2.6.99.1)
- dGTP + Depurinated DNA <=> Deoxyribose triphosphate + DNA containing guanine (rxn11679, EC 2.6.99.1)
- dATP + Depurinated-DNA <=> Deoxyribose triphosphate + DNA-N (rxn19446, EC 2.6.99.1)
- dGTP + Depurinated-DNA <=> Deoxyribose triphosphate + DNA-N (rxn24517, EC 2.6.99.1)
- dATP + DNA-containing-a-Apyrimidinic-Sites <=> Deoxyribose triphosphate + DNA-Adenines (rxn57085)
- dGTP + DNA-containing-a-Apyrimidinic-Sites <=> Deoxyribose triphosphate + DNA-Guanines (rxn58966)